Abscisic acid (ABA) biosynthetic pathway in plants
Grain under pressure: Harnessing biochemical pathways to beat drought and heat in wheat. Itsuhiro Ko, et al. Plant J. 2025 Jun 18;122(6). PMC12176370, F4

Abscisic acid (ABA) biosynthetic pathway in plants.ABA is synthesized de novo in the plastids from a C40 epoxy carotenoid precursor. The initial intermediates originating from glycolysis products, pyruvate, and glyceraldehyde‐3‐phosphate to isopentenyl diphosphate via the Methyl Erythritol Phosphate pathway are not depicted here. The C15 intermediate xanthoxin is converted into ABA through a two‐step reaction involving ABA‐aldehyde in the cytosol. The enzymes involved in ABA biosynthesis are highlighted in green ovals. Created with BioRender.com
